type III secretion system protein
KEGG ortholog K23661
Symbol: escI

## Pathways
Pathogenic Escherichia coli infection (map05130)

## References
Miao EA et al. Innate immune detection of the type III secretion apparatus through the NLRC4 inflammasome. Proc Natl Acad Sci U S A 107:3076-80 (2010) PMID:20133635
